Pathway figure: LncRNAs induced by SARS-CoV-2 can exert cis-regulation on the IL-27 pathway
Paper: A systems biology approach unveils different gene expression control mechanisms governing the immune response genetic program in peripheral blood mononuclear cells exposed to SARS-CoV-2. Damariz Marin, et al. PLoS One. 2024;19(12). PMC11620636, F7
Automatic matches of the figure's words to Homo sapiens gene names (unchecked): AN, JAK1, JAK2, LINC02154, STAT1, TLR8, EBI3, IRAK4, IRAK1, IRAK2, IRF7, IRF3, FOSB, JUN, NFKB2, MIR155HG, GBP1P1, STEAP1B-AS1, OASL, IDO1, OAS3, GBP1, IL12B, CCL3, TNF, IL6, ZC3H12A, GBP4, RSAD2, CXCL10, CSF2, IFNG, CSF1, GBP5, TGFA, LINC00487

Caption: Based on the literature and our RNA-seq analysis, we proposed a schematic representation of the IL-27 pathway during SARS-CoV-2 infection, where IL-27 interacts with its receptor, leading to the activation of signaling pathways. (A) IL-27 can directly activate the JAK/STAT signaling pathway, leading to STAT1 homodimerization and induction of different ISGs. In this pathway, lncRNAs LINC00487 and GBP1P1 can upregulate RSAD2 and GBP1/4/5 mRNA, respectively, inducing an IFN-I-independent antiviral state. (B) IL-27 promotes TLR8 expression through cis-regulation exerted by LINC02154. TLR8 expression leads to increased detection of viral RNA in endosomes and the activation of kinases such as IRAK4 that can activate IRF7, which in turn is translocated to the nucleus and induces the expression of IFN-I. However, viral proteins can counteract this pathway and prevent or delay the production of these mediators. (C) On the other hand, IL-27 may contribute to the inflammatory response through the TLR8/IRAK4 pathway or directly induce the translocation of transcription factors such as AP-1 and NF-kB, leading to the expression of chemokines and cytokines.(D) IL-6 has been associated with severe disease and is a target of cis-upregulation by STEAP1B-AS1 and downregulation by the RBP ZC3H12A. (E) SARS-CoV-2 induces miRNA expression such as MIR155HG, which can positively regulate the inflammatory response during viral infections. ISG: Inteferon-stimulated gene; miRNA: micro-RNA; lncRNA: Long no coding RNA
